D-tagatose 6-phosphate degradation in Streptococcus pyogenes serotype M12 (strain MGAS2096)

Class: Carbohydrate metabolism

Sub-pathway: D-glyceraldehyde 3-phosphate and glycerone phosphate from D-tagatose 6-phosphate
Step 1 of 2: Tagatose-6-phosphate kinase, gene lacC (MGAS2096_Spy1661), UniProt Q1J9U8, EC 2.7.1.144
  D-tagatofuranose 6-phosphate + ATP = D-tagatofuranose 1,6-bisphosphate + ADP + H(+) [RHEA:12420]
  Evidence for the pathway: by sequence model
